A biochemical reaction

## Equation
Tetrahydrocorticosterone + NADP+ <=> 3alpha,21-Dihydroxy-5beta-pregnane-11,20-dione + NADPH + H+

## Compounds
* NADPH (C00005, C21H30N7O17P3)
* NADP+ (C00006, C21H29N7O17P3)
* H+ (C00080, H)
* Tetrahydrocorticosterone (C05476, C21H34O4)
* 3alpha,21-Dihydroxy-5beta-pregnane-11,20-dione (C05478, C21H32O4)

## Substrate-product pairs
* NADPH / NADP+ (RC00001)
* Tetrahydrocorticosterone / 3alpha,21-Dihydroxy-5beta-pregnane-11,20-dione (RC00154)

## Pathways
* Steroid hormone biosynthesis (map00140)

This reaction is tetrahydrocorticosterone:NADP+ 11-oxidoreductase.
KEGG reaction R04840

## Enzymes
* 11beta-hydroxysteroid dehydrogenase (EC 1.1.1.146)

## Orthologs
* corticosteroid 11-beta-dehydrogenase isozyme 1 (HSD11B1, K15680): human HSD11B1, HSD11B1L
